SLC20A2 (Homo sapiens): relations recorded in Comparative Toxicogenomics Database
Pathway Commons computed the links between genes from records about chemicals. Many just mean that two genes share a chemical or a treatment in the cited papers.

SLC20A2 catalyses a step that follows the step catalysed by ALPL [PMID 17494632, 18500657]; FGF23 [PMID 11956156, 12851820, 14988389, 15613425, 15827108, 15838626 and 7 more]; KL [PMID 17494632, 17710231]; PHEX [PMID 16011465, 17494632].
SLC20A2 has its expression controlled by NOG [PMID 27188386].
SLC20A2 is affected by 2,3,7,8-tetrachlorodibenzodioxine [PMID 20106945]; 4,4'-sulfonyldiphenol [PMID 31601247]; Arsenic [PMID 25304211]; FR900359 [PMID 37730182]; Lithium [PMID 17494632]; Silver [PMID 28959546]; acrolein [PMID 32699268]; aflatoxin B1 [PMID 27153756, 30157460]; all-trans-retinoic acid [PMID 33167477]; alpha-pinene [PMID 32699268]; benzo[a]pyrene [PMID 20064835, 27901495, 32234424]; benzo[e]pyrene [PMID 30157460]; bisphenol A [PMID 31601247, 32028606]; bisphenol F [PMID 31601247]; cadmium atom [PMID 23369406]; caffeine [PMID 35688186]; choline [PMID 17494632]; copper(II) sulfate [PMID 19549813]; coumarin [PMID 35688186]; cyclosporin A [PMID 20106945, 25562108]; dicrotophos [PMID 28302478]; dorsomorphin [PMID 27188386]; fulvestrant [PMID 31601247]; leflunomide [PMID 28988120]; menadione [PMID 20044591].
SLC20A2 is affected by methapyrilene [PMID 30157460]; ozone [PMID 23033980, 32699268]; phenylmercury acetate [PMID 27188386]; phosphate [PMID 23308213]; phosphonoformic acid [PMID 23308213]; rifampicin [PMID 27199754]; sodium arsenite [PMID 16966095, 20883709]; sodium atom [PMID 17494632]; sunitinib [PMID 31533062]; testosterone [PMID 33359661]; triclosan [PMID 30510588]; urethane [PMID 28818685]; valproic acid [PMID 29154799]; volatile organic compound [PMID 32699268]; zidovudine [PMID 24292225].